phosphoglycerol geranylgeranyltransferase
Rhea reaction RHEA:23404

Enzyme classification: EC 2.5.1.41, phosphoglycerol geranylgeranyltransferase
Equation: sn-glycerol 1-phosphate + (2E,6E,10E)-geranylgeranyl diphosphate = sn-3-O-(geranylgeranyl)glycerol 1-phosphate + diphosphate
Participants:
- sn-glycerol 1-phosphate [sn-glycerol 1-phosphate(2−)]: CHEBI:57685; formula C3H7O6P, charge -2; SMILES O=P([O-])([O-])OC[C@@H](O)CO
- (2E,6E,10E)-geranylgeranyl diphosphate [2-trans,6-trans,10-trans-geranylgeranyl diphosphate(3−)]: CHEBI:58756; formula C20H33O7P2, charge -3; SMILES CC(C)=CCC/C(C)=C/CC/C(C)=C/CC/C(C)=C/COP(=O)([O-])OP(=O)([O-])[O-]
- sn-3-O-(geranylgeranyl)glycerol 1-phosphate [sn-3-O-(geranylgeranyl)glycerol 1-phosphate(2−)]: CHEBI:57677; formula C23H39O6P, charge -2; SMILES CC(C)=CCC/C(C)=C/CC/C(C)=C/CC/C(C)=C/COC[C@H](O)COP(=O)([O-])[O-]
- diphosphate [diphosphate(3−)]: CHEBI:33019; formula HO7P2, charge -3; SMILES O=P([O-])([O-])OP(=O)([O-])O
Reaction SMILES (left to right): O=P([O-])([O-])OC[C@@H](O)CO.CC(C)=CCC/C(C)=C/CC/C(C)=C/CC/C(C)=C/COP(=O)([O-])OP(=O)([O-])[O-]>>CC(C)=CCC/C(C)=C/CC/C(C)=C/CC/C(C)=C/COC[C@H](O)COP(=O)([O-])[O-].O=P([O-])([O-])OP(=O)([O-])O
Status: approved, chemically balanced.
Gene Ontology function: GO:0047294 phosphoglycerol geranylgeranyltransferase activity
Cross-references: MetaCyc 2.5.1.41-RXN; KEGG R04158

Enzymes curated in Swiss-Prot (66 proteins, 66 organisms):
- Aeropyrum pernix (strain ATCC 700893 / DSM 11879 / JCM 9820 / NBRC 100138 / K1): APE_0621.1, Geranylgeranylglyceryl phosphate synthase (Q9YEF5; experimental; PMID:24684232)
- Archaeoglobus fulgidus (strain ATCC 49558 / DSM 4304 / JCM 9628 / NBRC 100126 / VC-16): AF_0403, Geranylgeranylglyceryl phosphate synthase (O29844; experimental; PMID:16377641, PMID:19558961, PMID:21761520, PMID:24684232)
- Chitinophaga pinensis (strain ATCC 43595 / DSM 2588 / LMG 13176 / NBRC 15968 / NCIMB 11800 / UQM 2034): Cpin_0373, Geranylgeranylglyceryl phosphate synthase (C7PEQ0; experimental; PMID:24684232)
- Flavobacterium johnsoniae (strain ATCC 17061 / DSM 2064 / JCM 8514 / BCRC 14874 / CCUG 350202 / NBRC 14942 / NCIMB 11054 / UW101) (Cytophaga johnsonae): Fjoh_1584, Geranylgeranylglyceryl phosphate synthase (A5FJK8; experimental; PMID:24684232)
- Halobacterium salinarum (strain ATCC 29341 / DSM 671 / R1): OE_1398R, Geranylgeranylglyceryl phosphate synthase (B0R2Z3; experimental; PMID:24684232)
- Methanococcus maripaludis (strain C7 / ATCC BAA-1331): MmarC7_1004, Geranylgeranylglyceryl phosphate synthase (A6VHZ5; experimental; PMID:25219966)
- Methanothermobacter marburgensis (strain ATCC BAA-927 / DSM 2133 / JCM 14651 / NBRC 100331 / OCM 82 / Marburg) (Methanobacterium thermoautotrophicum): MTBMA_c09410, Geranylgeranylglyceryl phosphate synthase (P0C882; experimental; PMID:11732904)
- Methanothermobacter thermautotrophicus (strain ATCC 29096 / DSM 1053 / JCM 10044 / NBRC 100330 / Delta H) (Methanobacterium thermoautotrophicum): MTH_552, Geranylgeranylglyceryl phosphate synthase (O26652; experimental; PMID:24684232)
- Saccharolobus solfataricus (strain ATCC 35092 / DSM 1617 / JCM 11322 / P2) (Sulfolobus solfataricus): SSO0259, Geranylgeranylglyceryl phosphate synthase (Q980N1; experimental; PMID:15356000)
- Spirosoma linguale (strain ATCC 33905 / DSM 74 / LMG 10896 / Claus 1): Slin_5644, Geranylgeranylglyceryl phosphate synthase (D2QS27; experimental; PMID:24684232)
- Thermococcus kodakarensis (strain ATCC BAA-918 / JCM 12380 / KOD1) (Pyrococcus kodakaraensis (strain KOD1)): TK1026, Geranylgeranylglyceryl phosphate synthase (Q5JDY1; experimental; PMID:24684232)
- Thermoplasma acidophilum (strain ATCC 25905 / DSM 1728 / JCM 9062 / NBRC 15155 / AMRC-C165): Ta0995, Geranylgeranylglyceryl phosphate synthase (Q9HJH3; experimental; PMID:12801917, PMID:24684232)
- Zunongwangia profunda (strain DSM 18752 / CCTCC AB 206139 / SM-A87) (Wangia profunda): ZPR_4469, Geranylgeranylglyceryl phosphate synthase (D5BCE4; experimental; PMID:24684232)
- Caldivirga maquilingensis (strain ATCC 700844 / DSM 13496 / JCM 10307 / IC-167): Cmaq_0928, Geranylgeranylglyceryl phosphate synthase (A8MDA4; by sequence model)
- Cenarchaeum symbiosum (strain A): CENSYa_1828, Geranylgeranylglyceryl phosphate synthase (A0RYM1; by sequence model)
- Haloarcula marismortui (strain ATCC 43049 / DSM 3752 / JCM 8966 / VKM B-1809) (Halobacterium marismortui): rrnAC1650, Geranylgeranylglyceryl phosphate synthase (Q5V1N9; by sequence model)
- Halobacterium salinarum (strain ATCC 700922 / JCM 11081 / NRC-1) (Halobacterium halobium): VNG_0252C, Geranylgeranylglyceryl phosphate synthase (Q9HSF8; by sequence model)
- Haloquadratum walsbyi (strain DSM 16790 / HBSQ001): HQ_1269A, Geranylgeranylglyceryl phosphate synthase (Q18KP6; by sequence model)
- Hyperthermus butylicus (strain DSM 5456 / JCM 9403 / PLM1-5): Hbut_0005, Geranylgeranylglyceryl phosphate synthase (A2BIS8; by sequence model)
- Ignicoccus hospitalis (strain KIN4/I / DSM 18386 / JCM 14125): Igni_0425, Geranylgeranylglyceryl phosphate synthase (A8A9K6; by sequence model)
- Korarchaeum cryptofilum (strain OPF8): Kcr_1391, Geranylgeranylglyceryl phosphate synthase (B1L6Q8; by sequence model)
- Metallosphaera sedula (strain ATCC 51363 / DSM 5348 / JCM 9185 / NBRC 15509 / TH2): Msed_2291, Geranylgeranylglyceryl phosphate synthase (A4YJ26; by sequence model)
- Methanobrevibacter smithii (strain ATCC 35061 / DSM 861 / OCM 144 / PS): Msm_0124, Geranylgeranylglyceryl phosphate synthase (A5UJF1; by sequence model)
- Methanocaldococcus jannaschii (strain ATCC 43067 / DSM 2661 / JAL-1 / JCM 10045 / NBRC 100440) (Methanococcus jannaschii): MJ1250, Geranylgeranylglyceryl phosphate synthase (Q58647; by sequence model)
- Methanocella arvoryzae (strain DSM 22066 / NBRC 105507 / MRE50): UNCMA_21970, Geranylgeranylglyceryl phosphate synthase (Q0W6K5; by sequence model)
- Methanococcoides burtonii (strain DSM 6242 / NBRC 107633 / OCM 468 / ACE-M): Mbur_1652, Geranylgeranylglyceryl phosphate synthase (Q12VH4; by sequence model)
- Methanococcus aeolicus (strain ATCC BAA-1280 / DSM 17508 / OCM 812 / Nankai-3): Maeo_1165, Geranylgeranylglyceryl phosphate synthase (A6UW70; by sequence model)
- Methanococcus maripaludis (strain C5 / ATCC BAA-1333): MmarC5_1677, Geranylgeranylglyceryl phosphate synthase (A4G0J0; by sequence model)
- Methanococcus maripaludis (strain C6 / ATCC BAA-1332): MmarC6_0942, Geranylgeranylglyceryl phosphate synthase (A9A8T4; by sequence model)
- Methanococcus maripaludis (strain DSM 14266 / JCM 13030 / NBRC 101832 / S2 / LL): MMP0007, Geranylgeranylglyceryl phosphate synthase (Q6M1A9; by sequence model)
- Methanococcus vannielii (strain ATCC 35089 / DSM 1224 / JCM 13029 / OCM 148 / SB): Mevan_1213, Geranylgeranylglyceryl phosphate synthase (A6URI9; by sequence model)
- Methanocorpusculum labreanum (strain ATCC 43576 / DSM 4855 / Z): Mlab_1138, Geranylgeranylglyceryl phosphate synthase (A2SSK1; by sequence model)
- Methanoculleus marisnigri (strain ATCC 35101 / DSM 1498 / JR1): Memar_0769, Geranylgeranylglyceryl phosphate synthase (A3CTK2; by sequence model)
- Methanopyrus kandleri (strain AV19 / DSM 6324 / JCM 9639 / NBRC 100938): MK0642, Geranylgeranylglyceryl phosphate synthase (Q8TXM0; by sequence model)
- Methanoregula boonei (strain DSM 21154 / JCM 14090 / 6A8): Mboo_0860, Geranylgeranylglyceryl phosphate synthase (A7I6L7; by sequence model)
- Methanosarcina acetivorans (strain ATCC 35395 / DSM 2834 / JCM 12185 / C2A): MA_3969, Geranylgeranylglyceryl phosphate synthase (Q8TJ20; by sequence model)
- Methanosarcina barkeri (strain Fusaro / DSM 804): Mbar_A0675, Geranylgeranylglyceryl phosphate synthase (Q46EN8; by sequence model)
- Methanosarcina mazei (strain ATCC BAA-159 / DSM 3647 / Goe1 / Go1 / JCM 11833 / OCM 88) (Methanosarcina frisia): MM_0943, Geranylgeranylglyceryl phosphate synthase (Q8PYC0; by sequence model)
- Methanosphaera stadtmanae (strain ATCC 43021 / DSM 3091 / JCM 11832 / MCB-3): Msp_1291, Geranylgeranylglyceryl phosphate synthase (Q2NET5; by sequence model)
- Methanosphaerula palustris (strain ATCC BAA-1556 / DSM 19958 / E1-9c): Mpal_1300, Geranylgeranylglyceryl phosphate synthase (B8GHM9; by sequence model)
- Methanospirillum hungatei JF-1 (strain ATCC 27890 / DSM 864 / NBRC 100397 / JF-1): Mhun_1010, Geranylgeranylglyceryl phosphate synthase (Q2FQM4; by sequence model)
- Methanothrix thermoacetophila (strain DSM 6194 / JCM 14653 / NBRC 101360 / PT) (Methanosaeta thermophila): Mthe_1238, Geranylgeranylglyceryl phosphate synthase (A0B8J3; by sequence model)
- Natronomonas pharaonis (strain ATCC 35678 / DSM 2160 / CIP 103997 / JCM 8858 / NBRC 14720 / NCIMB 2260 / Gabara) (Halobacterium pharaonis): NP_1224A, Geranylgeranylglyceryl phosphate synthase (Q3IT31; by sequence model)
- Nitrosopumilus maritimus (strain SCM1): Nmar_1795, Geranylgeranylglyceryl phosphate synthase (A9A3Z1; by sequence model)
- Picrophilus torridus (strain ATCC 700027 / DSM 9790 / JCM 10055 / NBRC 100828 / KAW 2/3): PTO0183, Geranylgeranylglyceryl phosphate synthase (Q6L2N4; by sequence model)
- Pyrobaculum aerophilum (strain ATCC 51768 / DSM 7523 / JCM 9630 / CIP 104966 / NBRC 100827 / IM2): PAE3045, Geranylgeranylglyceryl phosphate synthase (Q8ZTX5; by sequence model)
- Pyrobaculum arsenaticum (strain DSM 13514 / JCM 11321 / PZ6): Pars_1793, Geranylgeranylglyceryl phosphate synthase (A4WLS7; by sequence model)
- Pyrobaculum calidifontis (strain DSM 21063 / JCM 11548 / VA1): Pcal_0985, Geranylgeranylglyceryl phosphate synthase (A3MUU3; by sequence model)
- Pyrobaculum islandicum (strain DSM 4184 / JCM 9189 / GEO3): Pisl_0443, Geranylgeranylglyceryl phosphate synthase (A1RRN9; by sequence model)
- Pyrobaculum neutrophilum (strain DSM 2338 / JCM 9278 / NBRC 100436 / V24Sta) (Thermoproteus neutrophilus): Tneu_1677, Geranylgeranylglyceryl phosphate synthase (B1YAF0; by sequence model)
- Pyrococcus abyssi (strain GE5 / Orsay): PYRAB11090, Geranylgeranylglyceryl phosphate synthase (Q9UZN7; by sequence model)
- Pyrococcus furiosus (strain ATCC 43587 / DSM 3638 / JCM 8422 / Vc1): PF1039, Geranylgeranylglyceryl phosphate synthase (Q8U213; by sequence model)
- Pyrococcus horikoshii (strain ATCC 700860 / DSM 12428 / JCM 9974 / NBRC 100139 / OT-3): PH1124, Geranylgeranylglyceryl phosphate synthase (O58851; by sequence model)
- Saccharolobus islandicus (strain L.S.2.15 / Lassen #1) (Sulfolobus islandicus): LS215_1988, Geranylgeranylglyceryl phosphate synthase (C3MRH0; by sequence model)
- Saccharolobus islandicus (strain M.14.25 / Kamchatka #1) (Sulfolobus islandicus): M1425_1879, Geranylgeranylglyceryl phosphate synthase (C3MY66; by sequence model)
- Saccharolobus islandicus (strain M.16.27) (Sulfolobus islandicus): M1627_1956, Geranylgeranylglyceryl phosphate synthase (C3MZJ5; by sequence model)
- Saccharolobus islandicus (strain M.16.4 / Kamchatka #3) (Sulfolobus islandicus): M164_1886, Geranylgeranylglyceryl phosphate synthase (C4KIS5; by sequence model)
- Saccharolobus islandicus (strain Y.G.57.14 / Yellowstone #1) (Sulfolobus islandicus): YG5714_1955, Geranylgeranylglyceryl phosphate synthase (C3N7L7; by sequence model)
- Saccharolobus islandicus (strain Y.N.15.51 / Yellowstone #2) (Sulfolobus islandicus): YN1551_0965, Geranylgeranylglyceryl phosphate synthase (C3NFV6; by sequence model)
- Staphylothermus marinus (strain ATCC 43588 / DSM 3639 / JCM 9404 / F1): Smar_0993, Geranylgeranylglyceryl phosphate synthase (A3DN81; by sequence model)
- Sulfolobus acidocaldarius (strain ATCC 33909 / DSM 639 / JCM 8929 / NBRC 15157 / NCIMB 11770): Saci_0728, Geranylgeranylglyceryl phosphate synthase (Q4JAS3; by sequence model)
- Sulfurisphaera tokodaii (strain DSM 16993 / JCM 10545 / NBRC 100140 / 7) (Sulfolobus tokodaii): STK_03100, Geranylgeranylglyceryl phosphate synthase (Q975W8; by sequence model)
- Thermococcus gammatolerans (strain DSM 15229 / JCM 11827 / EJ3): TGAM_1175, Geranylgeranylglyceryl phosphate synthase (C5A615; by sequence model)
- Thermococcus sibiricus (strain DSM 12597 / MM 739): TSIB_0683, Geranylgeranylglyceryl phosphate synthase (C6A2A3; by sequence model)
- Thermofilum pendens (strain DSM 2475 / Hrk 5): Tpen_0633, Geranylgeranylglyceryl phosphate synthase (A1RXV6; by sequence model)
- Thermoplasma volcanium (strain ATCC 51530 / DSM 4299 / JCM 9571 / NBRC 15438 / GSS1): TV0745, Geranylgeranylglyceryl phosphate synthase (Q97AR4; by sequence model)

Literature: PMID:24684232, PMID:21761520, PMID:25219966, PMID:16377641, PMID:10960477, PMID:8408023, PMID:12801917, PMID:11732904, PMID:15356000
